Characterised fungal biosynthetic genes: arthripenoids (FunBGCs)

Organism: Arthrinium sp. NF2194

Genes, in cluster order
- atnH (AYO60881.1; 2466 aa, +): polyketide synthase AtnH